levopimaradiene/copalyl diphosphate synthase
KEGG ortholog K14041
Symbol: TPS-LAS, LPS
EC: 4.2.3.32, 5.5.1.12

Reactions catalysed
  Geranylgeranyl diphosphate <=> Copalyl diphosphate (R06298)
  Copalyl diphosphate <=> Levopimaradiene + Diphosphate (R06302)
  Copalyl diphosphate <=> Palustradiene + Diphosphate (R06304)

Pathways
  Diterpenoid biosynthesis (map00904)
  Metabolic pathways (map01100)
  Biosynthesis of secondary metabolites (map01110)

Functional classification
  Enzymes > 4. Lyases > 4.2  Carbon-oxygen lyases > 4.2.3  Acting on phosphates > 4.2.3.32  levopimaradiene synthase
  Enzymes > 5. Isomerases > 5.5  Intramolecular lyases > 5.5.1  Intramolecular lyases (only sub-subclass identified to date) > 5.5.1.12  copalyl diphosphate synthase

Cross-references
  GO: 0052678 0050559

References
  Schepmann HG et al. Cloning and characterization of Ginkgo biloba levopimaradiene synthase which catalyzes the first committed step in ginkgolide biosynthesis. Arch Biochem Biophys 392:263-9 (2001) doi:10.1006/abbi.2001.2438
  Keeling CI et al. Functional plasticity of paralogous diterpene synthases involved in conifer defense. Proc Natl Acad Sci U S A 105:1085-90 (2008) doi:10.1073/pnas.0709466105
  Martin DM et al. Functional characterization of nine Norway Spruce TPS genes and evolution of gymnosperm terpene synthases of the TPS-d subfamily. Plant Physiol 135:1908-27 (2004) doi:10.1104/pp.104.042028
